KCNMA1-AS1 (Homo sapiens): relations recorded in Comparative Toxicogenomics Database

KCNMA1-AS1 is affected by silicon dioxide [PMID 34973136].